Pentose phosphate pathway: steps and enzymes across species

Class: Carbohydrate degradation. Curated in 739 organisms.

Members:
- Transketolase (EC 2.2.1.1), 42 proteins: D-sedoheptulose 7-phosphate + D-glyceraldehyde 3-phosphate = aldehydo-D-ribose 5-phosphate + D-xylulose 5-phosphate
- Transketolase 1 (EC 2.2.1.1), 10 proteins: D-sedoheptulose 7-phosphate + D-glyceraldehyde 3-phosphate = aldehydo-D-ribose 5-phosphate + D-xylulose 5-phosphate
- Transketolase 2 (EC 2.2.1.1), 9 proteins: D-sedoheptulose 7-phosphate + D-glyceraldehyde 3-phosphate = aldehydo-D-ribose 5-phosphate + D-xylulose 5-phosphate
- Transketolase, chloroplastic (EC 2.2.1.1), 4 proteins: D-sedoheptulose 7-phosphate + D-glyceraldehyde 3-phosphate = aldehydo-D-ribose 5-phosphate + D-xylulose 5-phosphate
- 6-phosphogluconate dehydrogenase, NAD(+)-dependent, decarboxylating (EC 1.1.1.343), 2 proteins: 6-phospho-D-gluconate + NAD(+) = D-ribulose 5-phosphate + CO2 + NADH
- Probable transketolase (EC 2.2.1.1), 2 proteins: D-sedoheptulose 7-phosphate + D-glyceraldehyde 3-phosphate = aldehydo-D-ribose 5-phosphate + D-xylulose 5-phosphate
- Transketolase-1, chloroplastic (EC 2.2.1.1), 1 protein: D-sedoheptulose 7-phosphate + D-glyceraldehyde 3-phosphate = aldehydo-D-ribose 5-phosphate + D-xylulose 5-phosphate
- Transketolase-2, chloroplastic (EC 2.2.1.1), 1 protein: D-sedoheptulose 7-phosphate + D-glyceraldehyde 3-phosphate = aldehydo-D-ribose 5-phosphate + D-xylulose 5-phosphate
- NAD-dependent glucose-6-phosphate dehydrogenase (EC 1.1.1.388), 1 protein: D-glucose 6-phosphate + NAD(+) = 6-phospho-D-glucono-1,5-lactone + NADH + H(+)
- Transketolase, chromosomal (EC 2.2.1.1), 1 protein: D-sedoheptulose 7-phosphate + D-glyceraldehyde 3-phosphate = aldehydo-D-ribose 5-phosphate + D-xylulose 5-phosphate
- Transketolase, plasmid (EC 2.2.1.1), 1 protein: D-sedoheptulose 7-phosphate + D-glyceraldehyde 3-phosphate = aldehydo-D-ribose 5-phosphate + D-xylulose 5-phosphate
- Transketolase 10 (EC 2.2.1.1), 1 protein: D-sedoheptulose 7-phosphate + D-glyceraldehyde 3-phosphate = aldehydo-D-ribose 5-phosphate + D-xylulose 5-phosphate
- Transketolase 7 (EC 2.2.1.1), 1 protein: D-sedoheptulose 7-phosphate + D-glyceraldehyde 3-phosphate = aldehydo-D-ribose 5-phosphate + D-xylulose 5-phosphate

Sub-pathway: D-ribose 5-phosphate from D-ribulose 5-phosphate (non-oxidative stage)
Step 1 of 1:
- Ribose-5-phosphate isomerase A (EC 5.3.1.6), 431 proteins: aldehydo-D-ribose 5-phosphate = D-ribulose 5-phosphate
- Ribose-5-phosphate isomerase (EC 5.3.1.6), 22 proteins: aldehydo-D-ribose 5-phosphate = D-ribulose 5-phosphate
- Ribose-5-phosphate isomerase B (EC 5.3.1.6), 6 proteins: aldehydo-D-ribose 5-phosphate = D-ribulose 5-phosphate
- Ribose-5-phosphate isomerase A 1 (EC 5.3.1.6), 3 proteins: aldehydo-D-ribose 5-phosphate = D-ribulose 5-phosphate
- Ribose-5-phosphate isomerase A 2 (EC 5.3.1.6), 3 proteins: aldehydo-D-ribose 5-phosphate = D-ribulose 5-phosphate
- Probable ribose-5-phosphate isomerase B (EC 5.3.1.6), 2 proteins: aldehydo-D-ribose 5-phosphate = D-ribulose 5-phosphate
- Probable ribose-5-phosphate isomerase 1 (EC 5.3.1.6), 1 protein: aldehydo-D-ribose 5-phosphate = D-ribulose 5-phosphate
- Probable ribose-5-phosphate isomerase 2 (EC 5.3.1.6), 1 protein: aldehydo-D-ribose 5-phosphate = D-ribulose 5-phosphate
- Probable ribose-5-phosphate isomerase 3, chloroplastic (EC 5.3.1.6), 1 protein: aldehydo-D-ribose 5-phosphate = D-ribulose 5-phosphate
- Probable ribose-5-phosphate isomerase 4, chloroplastic (EC 5.3.1.6), 1 protein: aldehydo-D-ribose 5-phosphate = D-ribulose 5-phosphate
- Probable-ribose 5-phosphate isomerase (EC 5.3.1.6), 1 protein: aldehydo-D-ribose 5-phosphate = D-ribulose 5-phosphate
- Bifunctional ribokinase/ribose-5-phosphate isomerase A (EC 2.7.1.15, 5.3.1.6), 1 protein: D-ribose + ATP = D-ribose 5-phosphate + ADP + H(+); aldehydo-D-ribose 5-phosphate = D-ribulose 5-phosphate
- Ribose-5-P isomerase B (EC 5.3.1.6), 1 protein: aldehydo-D-ribose 5-phosphate = D-ribulose 5-phosphate

Sub-pathway: D-glyceraldehyde 3-phosphate and beta-D-fructose 6-phosphate from D-ribose 5-phosphate and D-xylulose 5-phosphate (non-oxidative stage)
Step 2 of 3:
- Transaldolase (EC 2.2.1.2), 429 proteins: D-sedoheptulose 7-phosphate + D-glyceraldehyde 3-phosphate = D-erythrose 4-phosphate + beta-D-fructose 6-phosphate
- Transaldolase 2 (EC 2.2.1.2), 13 proteins: D-sedoheptulose 7-phosphate + D-glyceraldehyde 3-phosphate = D-erythrose 4-phosphate + beta-D-fructose 6-phosphate
- Transaldolase 1 (EC 2.2.1.2), 11 proteins: D-sedoheptulose 7-phosphate + D-glyceraldehyde 3-phosphate = D-erythrose 4-phosphate + beta-D-fructose 6-phosphate
- Transaldolase A (EC 2.2.1.2), 7 proteins: D-sedoheptulose 7-phosphate + D-glyceraldehyde 3-phosphate = D-erythrose 4-phosphate + beta-D-fructose 6-phosphate
- Transaldolase B (EC 2.2.1.2), 7 proteins: D-sedoheptulose 7-phosphate + D-glyceraldehyde 3-phosphate = D-erythrose 4-phosphate + beta-D-fructose 6-phosphate
- Probable transaldolase (EC 2.2.1.2), 2 proteins: D-sedoheptulose 7-phosphate + D-glyceraldehyde 3-phosphate = D-erythrose 4-phosphate + beta-D-fructose 6-phosphate
- Transaldolase NQM1 (EC 2.2.1.2), 1 protein: D-sedoheptulose 7-phosphate + D-glyceraldehyde 3-phosphate = D-erythrose 4-phosphate + beta-D-fructose 6-phosphate
- Transaldolase-1 (EC 2.2.1.2), 1 protein: D-sedoheptulose 7-phosphate + D-glyceraldehyde 3-phosphate = D-erythrose 4-phosphate + beta-D-fructose 6-phosphate
- Transaldolase-3 (EC 2.2.1.2), 1 protein: D-sedoheptulose 7-phosphate + D-glyceraldehyde 3-phosphate = D-erythrose 4-phosphate + beta-D-fructose 6-phosphate

Sub-pathway: D-ribulose 5-phosphate from D-glucose 6-phosphate (oxidative stage)
Members:
- GDH/6PGL endoplasmic bifunctional protein (EC 1.1.1.47, 1.1.1.363, 3.1.1.31), 3 proteins: D-glucose 6-phosphate + NAD(+) = 6-phospho-D-glucono-1,5-lactone + NADH + H(+); D-glucose 6-phosphate + NADP(+) = 6-phospho-D-glucono-1,5-lactone + NADPH + H(+); 6-phospho-D-glucono-1,5-lactone + H2O = 6-phospho-D-gluconate + H(+); 2-deoxy-D-glucose 6-phosphate + NAD(+) = 2-deoxy-6-phospho-D-glucono-1,5-lactone + NADH + H(+); 2-deoxy-D-glucose 6-phosphate + NADP(+) = 2-deoxy-6-phospho-D-glucono-1,5-lactone + NADPH + H(+); D-galactose 6-phosphate + NADP(+) = 6-phospho-D-galactono-1,5-lactone + NADPH + H(+); D-galactose 6-phosphate + NAD(+) = 6-phospho-D-galactono-1,5-lactone + NADH + H(+); D-glucosamine 6-phosphate + NADP(+) = 2-amino-2-deoxy-6-phospho-D-glucono-1,5-lactone + NADPH + 2 H(+); D-glucose + NAD(+) = D-glucono-1,5-lactone + NADH + H(+); D-glucose + NADP(+) = D-glucono-1,5-lactone + NADPH + H(+); D-glucose 6-sulfate + NADP(+) = 6-sulfo-D-glucono-1,5-lactone + NADPH + H(+)
Step 1 of 3:
- Glucose-6-phosphate 1-dehydrogenase (EC 1.1.1.49), 45 proteins: D-glucose 6-phosphate + NADP(+) = 6-phospho-D-glucono-1,5-lactone + NADPH + H(+)
- Glucose-6-phosphate 1-dehydrogenase (EC 1.-.-.-, 1.1.1.49), 6 proteins: D-glucose 6-phosphate + NADP(+) = 6-phospho-D-glucono-1,5-lactone + NADPH + H(+); NAADP(+) + D-glucose 6-phosphate = NAADPH + 6-phospho-D-glucono-1,5-lactone + H(+)
- Glucose-6-phosphate 1-dehydrogenase, chloroplastic (EC 1.1.1.49), 3 proteins: D-glucose 6-phosphate + NADP(+) = 6-phospho-D-glucono-1,5-lactone + NADPH + H(+)
- Glucose-6-phosphate 1-dehydrogenase 1 (EC 1.1.1.49), 3 proteins: D-glucose 6-phosphate + NADP(+) = 6-phospho-D-glucono-1,5-lactone + NADPH + H(+)
- Glucose-6-phosphate 1-dehydrogenase 2 (EC 1.1.1.49), 3 proteins: D-glucose 6-phosphate + NADP(+) = 6-phospho-D-glucono-1,5-lactone + NADPH + H(+)
- Glucose-6-phosphate 1-dehydrogenase, cytoplasmic isoform (EC 1.1.1.49), 3 proteins: D-glucose 6-phosphate + NADP(+) = 6-phospho-D-glucono-1,5-lactone + NADPH + H(+)
- Glucose-6-phosphate 1-dehydrogenase (EC 1.1.1.363), 2 proteins: D-glucose 6-phosphate + NAD(+) = 6-phospho-D-glucono-1,5-lactone + NADH + H(+); D-glucose 6-phosphate + NADP(+) = 6-phospho-D-glucono-1,5-lactone + NADPH + H(+)
- Glucose-6-phosphate 1-dehydrogenase 1, chloroplastic (EC 1.1.1.49), 1 protein: D-glucose 6-phosphate + NADP(+) = 6-phospho-D-glucono-1,5-lactone + NADPH + H(+)
- Glucose-6-phosphate 1-dehydrogenase 2, chloroplastic (EC 1.1.1.49), 1 protein: D-glucose 6-phosphate + NADP(+) = 6-phospho-D-glucono-1,5-lactone + NADPH + H(+)
- Glucose-6-phosphate 1-dehydrogenase 3, chloroplastic (EC 1.1.1.49), 1 protein: D-glucose 6-phosphate + NADP(+) = 6-phospho-D-glucono-1,5-lactone + NADPH + H(+)
- Glucose-6-phosphate 1-dehydrogenase 5, cytoplasmic (EC 1.1.1.49), 1 protein: D-glucose 6-phosphate + NADP(+) = 6-phospho-D-glucono-1,5-lactone + NADPH + H(+)
- Glucose-6-phosphate 1-dehydrogenase 6, cytoplasmic (EC 1.1.1.49), 1 protein: D-glucose 6-phosphate + NADP(+) = 6-phospho-D-glucono-1,5-lactone + NADPH + H(+)
- GDH/6PGL endoplasmic bifunctional protein (EC 1.1.1.47, 1.1.1.363, 3.1.1.31), 1 protein: D-glucose 6-phosphate + NADP(+) = 6-phospho-D-glucono-1,5-lactone + NADPH + H(+); D-glucose 6-phosphate + NAD(+) = 6-phospho-D-glucono-1,5-lactone + NADH + H(+); 6-phospho-D-glucono-1,5-lactone + H2O = 6-phospho-D-gluconate + H(+); 2-deoxy-D-glucose 6-phosphate + NAD(+) = 2-deoxy-6-phospho-D-glucono-1,5-lactone + NADH + H(+); 2-deoxy-D-glucose 6-phosphate + NADP(+) = 2-deoxy-6-phospho-D-glucono-1,5-lactone + NADPH + H(+); D-galactose 6-phosphate + NADP(+) = 6-phospho-D-galactono-1,5-lactone + NADPH + H(+); D-galactose 6-phosphate + NAD(+) = 6-phospho-D-galactono-1,5-lactone + NADH + H(+); D-glucosamine 6-phosphate + NADP(+) = 2-amino-2-deoxy-6-phospho-D-glucono-1,5-lactone + NADPH + 2 H(+); D-glucose + NAD(+) = D-glucono-1,5-lactone + NADH + H(+); D-glucose + NADP(+) = D-glucono-1,5-lactone + NADPH + H(+); D-glucose 6-sulfate + NADP(+) = 6-sulfo-D-glucono-1,5-lactone + NADPH + H(+)
- Glucose-6-phosphate 1-dehydrogenase 2 (EC 1.-.-.-, 1.1.1.49), 1 protein: D-glucose 6-phosphate + NADP(+) = 6-phospho-D-glucono-1,5-lactone + NADPH + H(+); NAADP(+) + D-glucose 6-phosphate = NAADPH + 6-phospho-D-glucono-1,5-lactone + H(+)
- Glucose-6-phosphate 1-dehydrogenase X (EC 1.-.-.-, 1.1.1.49), 1 protein: D-glucose 6-phosphate + NADP(+) = 6-phospho-D-glucono-1,5-lactone + NADPH + H(+); NAADP(+) + D-glucose 6-phosphate = NAADPH + 6-phospho-D-glucono-1,5-lactone + H(+)
- Probable glucose-6-phosphate 1-dehydrogenase C7.13c (EC 1.1.1.49), 1 protein: D-glucose 6-phosphate + NADP(+) = 6-phospho-D-glucono-1,5-lactone + NADPH + H(+)
- Glucose-6-phosphate 1-dehydrogenase gcd1 (EC 1.1.1.49), 1 protein: D-glucose 6-phosphate + NADP(+) = 6-phospho-D-glucono-1,5-lactone + NADPH + H(+)
- Bifunctional glucose-6-phosphate 1-dehydrogenase/6-phosphogluconolactonase (EC 3.1.1.31, 1.1.1.49), 1 protein: 6-phospho-D-glucono-1,5-lactone + H2O = 6-phospho-D-gluconate + H(+); D-glucose 6-phosphate + NADP(+) = 6-phospho-D-glucono-1,5-lactone + NADPH + H(+)
Step 2 of 3:
- 6-phosphogluconolactonase (EC 3.1.1.31), 103 proteins: 6-phospho-D-glucono-1,5-lactone + H2O = 6-phospho-D-gluconate + H(+)
- 6-phosphogluconolactonase 3 (EC 3.1.1.31), 4 proteins: 6-phospho-D-glucono-1,5-lactone + H2O = 6-phospho-D-gluconate + H(+)
- Probable 6-phosphogluconolactonase 1 (EC 3.1.1.31), 3 proteins: 6-phospho-D-glucono-1,5-lactone + H2O = 6-phospho-D-gluconate + H(+)
- Probable 6-phosphogluconolactonase 2 (EC 3.1.1.31), 3 proteins: 6-phospho-D-glucono-1,5-lactone + H2O = 6-phospho-D-gluconate + H(+)
- Probable 6-phosphogluconolactonase (EC 3.1.1.31), 3 proteins: 6-phospho-D-glucono-1,5-lactone + H2O = 6-phospho-D-gluconate + H(+)
- GDH/6PGL endoplasmic bifunctional protein (EC 1.1.1.47, 1.1.1.363, 3.1.1.31), 3 proteins: D-glucose 6-phosphate + NAD(+) = 6-phospho-D-glucono-1,5-lactone + NADH + H(+); D-glucose 6-phosphate + NADP(+) = 6-phospho-D-glucono-1,5-lactone + NADPH + H(+); 6-phospho-D-glucono-1,5-lactone + H2O = 6-phospho-D-gluconate + H(+); 2-deoxy-D-glucose 6-phosphate + NAD(+) = 2-deoxy-6-phospho-D-glucono-1,5-lactone + NADH + H(+); 2-deoxy-D-glucose 6-phosphate + NADP(+) = 2-deoxy-6-phospho-D-glucono-1,5-lactone + NADPH + H(+); D-galactose 6-phosphate + NADP(+) = 6-phospho-D-galactono-1,5-lactone + NADPH + H(+); D-galactose 6-phosphate + NAD(+) = 6-phospho-D-galactono-1,5-lactone + NADH + H(+); D-glucosamine 6-phosphate + NADP(+) = 2-amino-2-deoxy-6-phospho-D-glucono-1,5-lactone + NADPH + 2 H(+); D-glucose + NAD(+) = D-glucono-1,5-lactone + NADH + H(+); D-glucose + NADP(+) = D-glucono-1,5-lactone + NADPH + H(+); D-glucose 6-sulfate + NADP(+) = 6-sulfo-D-glucono-1,5-lactone + NADPH + H(+)
- Probable 6-phosphogluconolactonase 3, chloroplastic (EC 3.1.1.31), 2 proteins: 6-phospho-D-glucono-1,5-lactone + H2O = 6-phospho-D-gluconate + H(+)
- Probable 6-phosphogluconolactonase 4, chloroplastic (EC 3.1.1.31), 2 proteins: 6-phospho-D-glucono-1,5-lactone + H2O = 6-phospho-D-gluconate + H(+)
- 6-phosphogluconolactonase 3, chloroplastic (EC 3.1.1.31), 1 protein: 6-phospho-D-glucono-1,5-lactone + H2O = 6-phospho-D-gluconate + H(+)
- Probable 6-phosphogluconolactonase 4 (EC 3.1.1.31), 1 protein: 6-phospho-D-glucono-1,5-lactone + H2O = 6-phospho-D-gluconate + H(+)
- Probable 6-phosphogluconolactonase 5 (EC 3.1.1.31), 1 protein: 6-phospho-D-glucono-1,5-lactone + H2O = 6-phospho-D-gluconate + H(+)
- 6-phosphogluconolactonase 4 (EC 3.1.1.31), 1 protein: 6-phospho-D-glucono-1,5-lactone + H2O = 6-phospho-D-gluconate + H(+)
- Putative 6-phosphogluconolactonase (EC 3.1.1.31), 1 protein: 6-phospho-D-glucono-1,5-lactone + H2O = 6-phospho-D-gluconate + H(+)
- Probable 6-phosphogluconolactonase ARB_02015 (EC 3.1.1.31), 1 protein: 6-phospho-D-glucono-1,5-lactone + H2O = 6-phospho-D-gluconate + H(+)
- Bifunctional glucose-6-phosphate 1-dehydrogenase/6-phosphogluconolactonase (EC 3.1.1.31, 1.1.1.49), 1 protein: 6-phospho-D-glucono-1,5-lactone + H2O = 6-phospho-D-gluconate + H(+); D-glucose 6-phosphate + NADP(+) = 6-phospho-D-glucono-1,5-lactone + NADPH + H(+)
Step 3 of 3:
- 6-phosphogluconate dehydrogenase, decarboxylating (EC 1.1.1.44), 52 proteins: 6-phospho-D-gluconate + NADP(+) = D-ribulose 5-phosphate + CO2 + NADPH
- 6-phosphogluconate dehydrogenase, decarboxylating 1 (EC 1.1.1.44), 3 proteins: 6-phospho-D-gluconate + NADP(+) = D-ribulose 5-phosphate + CO2 + NADPH
- 6-phosphogluconate dehydrogenase, decarboxylating 2 (EC 1.1.1.44), 2 proteins: 6-phospho-D-gluconate + NADP(+) = D-ribulose 5-phosphate + CO2 + NADPH
- 6-phosphogluconate dehydrogenase, decarboxylating 2, chloroplastic (EC 1.1.1.44), 2 proteins: 6-phospho-D-gluconate + NADP(+) = D-ribulose 5-phosphate + CO2 + NADPH
- 6-phosphogluconate dehydrogenase, decarboxylating 1, chloroplastic (EC 1.1.1.44), 1 protein: 6-phospho-D-gluconate + NADP(+) = D-ribulose 5-phosphate + CO2 + NADPH
- 6-phosphogluconate dehydrogenase, decarboxylating 3, chloroplastic (EC 1.1.1.44), 1 protein: 6-phospho-D-gluconate + NADP(+) = D-ribulose 5-phosphate + CO2 + NADPH
- 6-phosphogluconate dehydrogenase, NADP(+)-dependent, decarboxylating (EC 1.1.1.44), 1 protein: 6-phospho-D-gluconate + NADP(+) = D-ribulose 5-phosphate + CO2 + NADPH

Sub-pathway: D-xylulose 5-phosphate from D-ribulose 5-phosphate (non-oxidative stage)
Step 1 of 1:
- Ribulose-phosphate 3-epimerase (EC 5.1.3.1), 5 proteins: D-ribulose 5-phosphate = D-xylulose 5-phosphate
- Ribulose-phosphate 3-epimerase, cytoplasmic isoform (EC 5.1.3.1), 1 protein: D-ribulose 5-phosphate = D-xylulose 5-phosphate
